Pathway figure: The metabolic pathway for N–6 fatty acids
Paper: Comparison of growth, serum biochemistries and n–6 fatty acid metabolism in rats fed diets supplemented with high-gamma-linolenic acid safflower oil or borage oil for 90 days. Patrick Tso, et al. Food Chem Toxicol. ;50(6):1911-1919. PMC4520314, F1
